Targets of RTG3
Saccharomyces cerevisiae S288C, Saccharomyces Genome Database

Regulator gene: YBL103C, Rtg3p

Targets (73):
- YNCB0013W (tQ(UUG)B), tRNA-Gln: microarray RNA expression level
- YAR064W, uncharacterized protein: microarray RNA expression level
- YAR068W, uncharacterized protein: microarray RNA expression level
- ECM13 (YBL043W), Ecm13p: chromatin immunoprecipitation-chip
- RTG3 (YBL103C), Rtg3p: microarray RNA expression level
- RCR1 (YBR005W), Rcr1p: microarray RNA expression level
- CIT2 (YCR005C), citrate (Si)-synthase CIT2: microarray RNA expression level
- HSP30 (YCR021C), Hsp30p: microarray RNA expression level
- IDP1 (YDL066W), isocitrate dehydrogenase (NADP(+)) IDP1: chromatin immunoprecipitation-chip
- COX9 (YDL067C), cytochrome c oxidase subunit VIIa: chromatin immunoprecipitation-chip
- YDR042C, uncharacterized protein: chromatin immunoprecipitation-chip
- ARO1 (YDR127W), pentafunctional protein ARO1p: chromatin immunoprecipitation-chip
- PHO8 (YDR481C), alkaline phosphatase PHO8: microarray RNA expression level
- GNP1 (YDR508C), glutamine permease GNP1: chromatin immunoprecipitation-chip
- SMT3 (YDR510W), SUMO family protein SMT3: chromatin immunoprecipitation-chip
- SMB1 (YER029C), mRNA splicing protein SMB1: microarray RNA expression level
- ARG5,6 (YER069W), bifunctional acetylglutamate kinase/N-acetyl-gamma-glutamyl-phosphate reductase: chromatin immunoprecipitation-chip
- LEU1 (YGL009C), 3-isopropylmalate dehydratase LEU1: microarray RNA expression level
- FMP48 (YGR052W), protein kinase FMP48: chromatin immunoprecipitation-chip
- TPO2 (YGR138C), spermine transporter: microarray RNA expression level
- BTN2 (YGR142W), Btn2p: microarray RNA expression level
- ARN2 (YHL047C), siderophore transporter: microarray RNA expression level
- CUP1-1 (YHR053C), metallothionein CUP1-1: microarray RNA expression level
- CUP1-2 (YHR055C), metallothionein CUP1-2: microarray RNA expression level
- YAP1801 (YHR161C), Yap1801p: chromatin immunoprecipitation-chip
- MPC2 (YHR162W), mitochondrial pyruvate carrier: chromatin immunoprecipitation-chip
- BAT1 (YHR208W), branched-chain-amino-acid transaminase BAT1: microarray RNA expression level
- VHR1 (YIL056W), Vhr1p: chromatin immunoprecipitation-chip
- LYS12 (YIL094C), homoisocitrate dehydrogenase: microarray RNA expression level
- ARG3 (YJL088W), ornithine carbamoyltransferase: chromatin immunoprecipitation-chip
- ACO2 (YJL200C), aconitate hydratase ACO2: microarray RNA expression level
- CPA2 (YJR109C), carbamoyl-phosphate synthase (glutamine-hydrolyzing) CPA2: chromatin immunoprecipitation-chip
- YMR1 (YJR110W), phosphatidylinositol-3-phosphatase YMR1: chromatin immunoprecipitation-chip
- BAT2 (YJR148W), branched-chain-amino-acid transaminase BAT2: chromatin immunoprecipitation-chip; microarray RNA expression level
- DAN1 (YJR150C), Dan1p: microarray RNA expression level
- PTR2 (YKR093W), Ptr2p: microarray RNA expression level
- ORC3 (YLL004W), origin recognition complex subunit 3: chromatin immunoprecipitation-chip
- SPO75 (YLL005C), Spo75p: chromatin immunoprecipitation-chip
- BPT1 (YLL015W), ATP-binding cassette bilirubin transporter BPT1: chromatin immunoprecipitation-chip
- DPS1 (YLL018C), aspartate--tRNA ligase DPS1: chromatin immunoprecipitation-chip
- MLO50 (YLR049C), Mlo50p: chromatin immunoprecipitation-chip
- ALT1 (YLR089C), alanine transaminase ALT1: microarray RNA expression level
- ZRT2 (YLR130C), low-affinity Zn(2+) transporter ZRT2: chromatin immunoprecipitation-chip
- NCW2 (YLR194C), Ncw2p: microarray RNA expression level
- PDR8 (YLR266C), Pdr8p: chromatin immunoprecipitation-chip
- BOP2 (YLR267W), Bop2p: chromatin immunoprecipitation-chip
- ACO1 (YLR304C), aconitate hydratase ACO1: microarray RNA expression level
- URA4 (YLR420W), dihydroorotase: microarray RNA expression level
- CAR2 (YLR438W), ornithine-oxo-acid transaminase: microarray RNA expression level
- ADE17 (YMR120C), bifunctional phosphoribosylaminoimidazolecarboxamide formyltransferase/IMP cyclohydrolase ADE17: microarray RNA expression level
- NDE1 (YMR145C), NADH-ubiquinone reductase (H(+)-translocating) NDE1: microarray RNA expression level
- HOR7 (YMR251W-A), Hor7p: chromatin immunoprecipitation-chip
- DIA1 (YMR316W), Dia1p: microarray RNA expression level
- NCE103 (YNL036W), carbonate dehydratase NCE103: chromatin immunoprecipitation-chip
- IDH1 (YNL037C), isocitrate dehydrogenase (NAD(+)) IDH1: chromatin immunoprecipitation-chip; microarray RNA expression level
- GPI15 (YNL038W), phosphatidylinositol N-acetylglucosaminyltransferase GPI15: microarray RNA expression level
- MEP2 (YNL142W), ammonium permease MEP2: microarray RNA expression level
- CIT1 (YNR001C), citrate (Si)-synthase CIT1: microarray RNA expression level
- YOL014W, uncharacterized protein: microarray RNA expression level
- CMK2 (YOL016C), calmodulin-dependent protein kinase CMK2: microarray RNA expression level
- ZEO1 (YOL109W), Zeo1p: microarray RNA expression level
- TIR2 (YOR010C), putative GPI-anchored mannoprotein: microarray RNA expression level
- TMC1 (YOR052C), Tmc1p: microarray RNA expression level
- IDH2 (YOR136W), isocitrate dehydrogenase (NAD(+)) IDH2: chromatin immunoprecipitation-chip
- RCN2 (YOR220W), Rcn2p: microarray RNA expression level
- ALD4 (YOR374W), aldehyde dehydrogenase (NADP(+)) ALD4: microarray RNA expression level
- FIT2 (YOR382W), Fit2p: microarray RNA expression level
- FIT3 (YOR383C), Fit3p: microarray RNA expression level
- YOR385W, uncharacterized protein: microarray RNA expression level
- CIP1 (YPL014W), Cip1p: microarray RNA expression level
- ISU1 (YPL135W), iron-binding protein ISU1: chromatin immunoprecipitation-chip
- GIP3 (YPL137C), protein phosphatase regulator GIP3: chromatin immunoprecipitation-chip
- SPO24 (YPR036W-A), Spo24p: chromatin immunoprecipitation-chip
